Caption: Primary metabolic pathways are shown in blue (fructose model is in cyan), cellular phenotypes are in gray, and the CtBP-p53 pathway in shown in orange. Solid lines show metabolic reactions, whereas dashed lines show regulatory relationships. Regeneration of NAD+ from GAPDH-generated NADH by the mitochondrial electron transport chain is reduced by decreased O2 concentrations and increased by ATP generation through glycolysis. The ability of LDH to regenerate NAD+ is linked to rates of lactate export, which are inhibited by high tumor lactate concentrations. Oncogenic mutations drive both cell proliferation and increased rates of glycolysis for the synthesis of anabolic metabolites. The biochemical limitation of glycolysis due to an increased NADH:NAD+ ratio may lead to an imbalance between metabolic demand and supply, resulting in cellular damage. Sensing of this ratio by CtBPs, and the subsequent regulation of p53, matches metabolic demand with supply and reduces cellular damage. In the absence of functional p53, cells continue to proliferate in adverse microenvironments despite metabolic imbalances, and surviving cells acquire further mutations resulting in tumor progression.
Paper: p53 is regulated by aerobic glycolysis in cancer cells by the CtBP family of NADH-dependent transcriptional regulators. Charles N. Birts, et al. Sci Signal. ;13(630):eaau9529. PMC7244340, F7
Pathway figure: p53 is regulated by aerobic glycolysis in cancer cells by the CtBP family of NADH-dependent transcriptional regulators
